EC 2.3.2.33: RCR-type E3 ubiquitin transferase

Reaction catalysed:
- [E2 ubiquitin-conjugating enzyme]-S-ubiquitinyl-L-cysteine + [acceptor protein]-L-threonine = [E2 ubiquitin-conjugating enzyme]-L-cysteine + [acceptor protein]-3-O-ubiquitinyl-L-threonine
Other names: MYCBP2; PHR1
Comments:
- RCR-type E3 ubiquitin transferases is a class of RING-type E3 ubiquitin transferase (see EC 2.3.2.27) that mediates ubiquitination of acceptor proteins via an internal cysteine residue.
- The RING1 domain binds an EC 2.3.2.23 and transfers the ubiquitin that is bound to it to an internal cysteine residue on a mediator loop of the RCR-type ligase.
- The ubiquitin may be transferred to a second internal cysteine before the transfer of the ubiquitin from the RCR-type ligase to the substrate.
Class: Transferases (EC 2.-.-.-) > Acyltransferases (EC 2.3.-.-) > Aminoacyltransferases (EC 2.3.2.-)
Pathways recorded on its proteins:
- Protein modification; protein ubiquitination (5)

Swiss-Prot proteins (5 in 5 organisms):
- Caenorhabditis elegans: rpm-1 (Q17551)
- Danio rerio (Zebrafish) (Brachydanio rerio): mycbp2 (F1RD40)
- Drosophila melanogaster (Fruit fly): hiw (Q9NB71)
- Homo sapiens (Human): MYCBP2 (O75592)
- Mus musculus (Mouse): Mycbp2 (Q7TPH6)
